γ-butyrobetaine degradation II

Organisms with evidence: Homo sapiens, Rattus norvegicus, Pseudomonas sp. AK-1
Source: MetaCyc

Steps:
1. γ-butyrobetaine + 2-oxoglutarate + oxygen => L-carnitine + succinate + CO2 (EC 1.14.11.1; 1.14.11.1-RXN)
   enzyme: γ-butyrobetaine dioxygenase [Homo sapiens], encoded by BBOX1 (O75936)
   enzyme: γ-butyrobetaine hydroxylase [Rattus norvegicus], encoded by Bbox1 (Q9QZU7); cofactors: Fe2+, L-ascorbate; inhibited by EDTA, p-chloromercuribenzoate, mildronate
   enzyme: γ-butyrobetaine dioxygenase [Pseudomonas sp. AK-1], encoded by P80193

Genes (3): BBOX1, Bbox1, P80193

Identifier: PWY-3621
Synonyms: γ-butyrobetaine degradation II
Pathway class: γ-butyrobetaine degradation
Sub-pathways: L-carnitine degradation III
Expected taxonomic range: Pseudomonadota
